Reaction: UDPglucuronate + Luteolin 7-O-[beta-D-glucuronosyl-(1->2)-beta-D-glucuronide] <-> UDP + Luteolin 7-O-[beta-D-glucuronosyl-(1->2)-beta-D-glucuronide]-4'-O-beta-D-glucuronide (SABIO-RK)
Pathways: Flavone and flavonol biosynthesis
KEGG Reaction: R06828